Curated chemical-gene interactions, Comparative Toxicogenomics Database
Organism: Homo sapiens

Interactions in context:
- the compound affects the reaction [CASR gene mutant form results in increased susceptibility to Calcium] (PMID 11089548)
- the compound promotes the reaction [CASR protein results in increased susceptibility to Calcium] (PMID 11089548)

Compound: N-(2-chlorophenylpropyl)-1-(3-methoxyphenyl)ethylamine (MeSH C107873)
